MNXR153061: R05110

Reaction: UDP + a ganglioside GD1b (d18:1(4E)) = UDP-alpha-D-galactose + GD2
Not balanced or not checked.
Compounds:
- UDP (MNXM1102128; chebi:58223), C9H11N2O12P2, charge -3, SMILES O=C1C=CN([C@@H]2O[C@H](COP(=O)([O-])OP(=O)([O-])[O-])[C@@H](O)[C@H]2O)C(=O)N1
- a ganglioside GD1b (d18:1(4E)) (MNXM1103866; chebi:87785), C67H111N4O39*, charge -2, SMILES [*]C(=O)N[C@@H](CO[C@@H]1O[C@H](CO)[C@@H](O[C@@H]2O[C@H](CO)[C@H](O[C@@H]3O[C@H](CO)[C@H](O)[C@H](O[C@@H]4O[C@H](CO)[C@H](O)[C@H](O)[C@H]4O)[C@H]3NC(C)=O)[C@H](O[C@]3(C(=O)[O-])C[C@H](O)[C@@H](NC(C)=O)[C@H]([C@H](O)[C@@H](CO)O[C@]4(C(=O)[O-])C[C@H](O)[C@@H](NC(C)=O)[C@H]([C@H](O)[C@H](O)CO)O4)O3)[C@H]2O)[C@H](O)[C@H]1O)[C@H](O)/C=C/CCCCCCCCCCCCC
- UDP-alpha-D-galactose (MNXM1104754; chebi:66914), C15H22N2O17P2, charge -2, SMILES O=C1C=CN([C@@H]2O[C@H](COP(=O)([O-])OP(=O)([O-])O[C@H]3O[C@H](CO)[C@H](O)[C@H](O)[C@H]3O)[C@@H](O)[C@H]2O)C(=O)N1
- GD2 (MNXM736165; keggC:C06134), C61H103N4O34*, charge 0, SMILES [*]C(=O)N[C@@H](CO[C@@H]1O[C@H](CO)[C@@H](O[C@@H]2O[C@H](CO)[C@H](O[C@@H]3O[C@H](CO)[C@H](O)[C@H](O)[C@H]3NC(C)=O)[C@H](O[C@@]3(C(=O)O)C[C@H](O)[C@@H](NC(C)=O)[C@H]([C@H](O)[C@@H](CO)O[C@]4(C(=O)O)C[C@H](O)[C@@H](NC(C)=O)[C@H]([C@H](O)[C@H](O)CO)O4)O3)[C@H]2O)[C@H](O)[C@H]1O)[C@H](O)/C=C/CCCCCCCCCCCCC
EC numbers: 2.4.1.62 (ganglioside galactosyltransferase)

The same reaction in each source database:
- KEGG R05110: UDP-alpha-D-galactose + GD2 <=> UDP + GD1b
- ModelSEED rxn03460 (R05110): UDP-galactose + GD2 = UDP + GD1b
